Organism: Homo sapiens
Source: miRTarBase
Content: experimentally tested microRNA to target interactions; genes are those of the organism named

Repressed targets with strong evidence (38):
- ABCB1 (ATP binding cassette subfamily B member 1): Immunohistochemistry, Luciferase reporter assay, Microarray, qRT-PCR, Western blot (site aaGAUUAUAGAAGUAGCAAAAAg); Luciferase reporter assay, qRT-PCR, Western blot (site gAAAAACGAUGAAGAUAUUAGaa, gCUUGCUCAUGAAGAUAUUAGaa); PMID 25344911, 28012924
- ABCC5 (ATP binding cassette subfamily C member 5): Immunohistochemistry, Luciferase reporter assay, Microarray, qRT-PCR, Western blot (site aaCACCUUGUGGAAGCAAAAAu); PMID 25344911
- ABCG1 (ATP binding cassette subfamily G member 1): Immunohistochemistry, Luciferase reporter assay, Microarray, qRT-PCR, Western blot (site uuuuaaaagcuauaCAAAAAa); PMID 25344911
- AGO3 (argonaute RISC catalytic component 3): Luciferase reporter assay; Luciferase reporter assay, Other; PMID 18189265
- APC (APC regulator of Wnt signaling pathway): Luciferase reporter assay (site aaaauugguauuuaugcaaaaaa, aaaauugguauuuauatcgatc); PMID 24194897
- ATG14 (autophagy related 14): Immunoprecipitaion (IP), Luciferase reporter assay, RNA-seq, qRT-PCR; PMID 33637694
- ATG7 (autophagy related 7): Immunoprecipitaion (IP), Luciferase reporter assay, RNA-seq, qRT-PCR (site GGCUACUUUUAAGUACAAAAAA); Immunoprecipitaion (IP), Luciferase reporter assay, RNA-seq, qRT-PCR; PMID 33637694, 31781210
- BDKRB2 (bradykinin receptor B2): Luciferase reporter assay, qRT-PCR; PMID 25008064
- BECN1 (beclin 1): Luciferase reporter assay, qRT-PCR, Western blot; PMID 27186312
- CAMTA1 (calmodulin binding transcription activator 1): Luciferase reporter assay; PMID 18189265
- CDH1 (cadherin 1): qRT-PCR, Western blot; PMID 28105223
- CDK6 (cyclin dependent kinase 6): qRT-PCR, Western blot (site AGCAAGAGGGGAAGGGCU); qRT-PCR, Western blot; PMID 24055727, 31797280
- COL1A1 (collagen type I alpha 1 chain): Luciferase reporter assay, qRT-PCR, Western blot; PMID 28482162
- E2F7 (E2F transcription factor 7): Luciferase reporter assay, Western blotting, Microarray, Immunohistochemistry (IHC), Flow cytometry (site GAAAUGGGAUUUAGUGCAAAAAG); PMID 32052431
- FMR1 (fragile X messenger ribonucleoprotein 1): Luciferase reporter assay; PMID 23390134
- FNDC3A (fibronectin type III domain containing 3A): Luciferase reporter assay, Western blot; PMID 28068630
- GRM5 (glutamate metabotropic receptor 5): Luciferase reporter assay, qRT-PCR; PMID 32552820
- HMGB1 (high mobility group box 1): Luciferase reporter assay, qRT-PCR, Western blot (site GGAAAGCCUGAUGCAGCAAAAAA, UACCACUCUGUAAUUGCAAAAAA); Immunohistochemistry, Luciferase reporter assay, qRT-PCR, Western blot (site AUCUGUAAUUGGAUAUAA, AUCUGUAAUUGCAAAAAA); PMID 26720492, 27191994
- IGF1 (insulin like growth factor 1): Luciferase reporter assay, qRT-PCR, Western blot; PMID 26510428
- IGF2BP3 (insulin like growth factor 2 mRNA binding protein 3): Luciferase reporter assay, qRT-PCR, Western blot; PMID 26510428
- KEAP1 (kelch like ECH associated protein 1): Immunofluorescence, Luciferase reporter assay, qRT-PCR, Western blotting (site uuuuguuucuuggGCAAAAu); PMID 33569456
- LNCARSR (lncRNA regulator of Akt signaling associated with HCC and RCC): Luciferase reporter assay, Western blotting, qRT-PCR; PMID 31892841
- MAP3K7 (mitogen-activated protein kinase kinase kinase 7): Luciferase reporter assay, Immunoprecipitaion (IP), Immunohistochemistry (IHC), qRT-PCR; PMID 32048803
- MAPK1 (mitogen-activated protein kinase 1): Luciferase reporter assay, qRT-PCR, Western blot; PMID 26510428
- MCRS1 (microspherule protein 1): qRT-PCR, Western blot; PMID 28105223
- NOTCH1 (notch receptor 1): Luciferase reporter assay, Microarray; Luciferase reporter assay, qRT-PCR (site acGAGCATAGTCCAAAAAG, gcAAGCATGCTTGTGAAAAt); PMID 17150773, 28410211
- NR4A2 (nuclear receptor subfamily 4 group A member 2): Luciferase reporter assay (site CAAAAAG, CTGTAAG); PMID 26824182
- PCAT1 (prostate cancer associated transcript 1): Luciferase reporter assay, Immunoprecipitaion (IP), Immunohistochemistry (IHC), qRT-PCR; PMID 32048803
- PDPK1 (3-phosphoinositide dependent protein kinase 1): Luciferase reporter assay; PMID 26884980
- PMEPA1 (prostate transmembrane protein, androgen induced 1): Luciferase reporter assay, Western blotting; PMID 33833398
- RAB11FIP1 (RAB11 family interacting protein 1): Immunoprecipitaion (IP), Luciferase reporter assay, RNA-seq, qRT-PCR (site atGAGTCAGATGGCAAAAAt); PMID 33637694
- RET (ret proto-oncogene): qRT-PCR, Western blot (site GGUCUG---GCGUUUUU, ccaaacaagcctatat); PMID 24631532
- SAE1 (SUMO1 activating enzyme subunit 1): Luciferase reporter assay, qRT-PCR; PMID 31933971
- SOX4 (SRY-box transcription factor 4): Luciferase reporter assay, qRT-PCR, Western blot (site AUAAGCAAAAA); Immunohistochemistry, Luciferase reporter assay, qRT-PCR, Western blot; In situ hybridization, Microarray, qRT-PCR, Luciferase reporter assay, Western blot, Other, Immunohistochemistry, PAR-CLIP, HITS-CLIP; PMID 19887623, 20331975, 31892841, 20026422
- SP1 (Sp1 transcription factor): Luciferase reporter assay, qRT-PCR, Western blot; Luciferase reporter assay, qRT-PCR, Western blot, rna-seq; PMID 24358111, 32075123
- TWIST1 (twist family bHLH transcription factor 1): Luciferase reporter assay, qRT-PCR, Western blot; PMID 26460733
- VIM (vimentin): qRT-PCR, Western blot; PMID 28105223
- WNT4 (Wnt family member 4): Luciferase reporter assay, Western blot (site CUGUCUACUAAGCCCAAAAAA, CUGUCUACUAAGCCGAUAUAA); PMID 27556296

Tested and not found to be a functional target (3):
- ETV6 (ETS variant transcription factor 6): In situ hybridization, Microarray, qRT-PCR; PMID 19487295
- BMPR2 (bone morphogenetic protein receptor type 2): In situ hybridization, Microarray, qRT-PCR; PMID 19487295
- UBE2F (ubiquitin conjugating enzyme E2 F (putative)): Luciferase reporter assay; PMID 19887623

Weak evidence from CLASH, PMID 23622248 (2):
- H2BC11 (H2B clustered histone 11)
- NSMF (NMDA receptor synaptonuclear signaling and neuronal migration factor)

Weak evidence from HITS-CLIP, PMID 19536157 (14):
ARK2C, CENPN, GLUL, GNL3L, HNF4G, HNRNPA3, ISY1, KCNRG, MPLKIP, POLQ, SLITRK4, TMEM120B, USP6NL, ZNF462

Weak evidence from HITS-CLIP, PMID 21572407 (4):
NWD1, RRP7A, TSEN34, ORAI2

Weak evidence from HITS-CLIP, PMID 22927820 (1):
- GJD2 (gap junction protein delta 2)

Weak evidence from HITS-CLIP, PMID 23313552 (8):
- ADAM17 (ADAM metallopeptidase domain 17)
- DNAJC15 (DnaJ heat shock protein family (Hsp40) member C15)
- IGSF9B (immunoglobulin superfamily member 9B)
- L1CAM (L1 cell adhesion molecule)
- PRICKLE4 (prickle planar cell polarity protein 4)
- SELENOI (selenoprotein I)
- SPIN4 (spindlin family member 4)
- TTC38 (tetratricopeptide repeat domain 38)

Weak evidence from HITS-CLIP, PMID 23824327 (239):
COL9A2, ZNF285, CCNI, PRDM1, KIAA0319L, CERS4, SRFBP1, GIN1, PDE12, GABRB1, RAD54L2, KBTBD6, GARIN1A, MAPK14, CTNS, MTO1, PLAAT3, PPARA, XIAP, FGD4, ARSL, PDGFRA, CBX4, FASTKD4, CEP57L1,
ONECUT3, GMCL1, SLC2A6, FBXL2, UBE2G2, SF3A3, RBBP4, CCDC77, LRRC2, MAGI3, RRAGC, NIPAL3, NR2F2, TP63, GSTCD, C1orf50, PAK5, SCN2B, KLHL5, LEAP2, FGD6, SLC25A16, IGF2BP2, POTED, REEP1,
DNAAF10, KIAA0930, LRRC40, ESD, BID, ZNF845, MAN1C1, KAT6B, YY2, ZNF554, SORBS2, GABBR2, HYPK, IL12RB2, CD82, ADAMTS18, SLC35E1, ZNF440, ADAT1, NGDN, SAR1A, DUSP1, RASAL2, SH2B3, RYBP,
AGO4, WIPF2, MEMO1, NRIP2, SLC35F6, CHRM2, MICAL2, EPCIP, RDH11, SNAP29, RBMXL1, PTCD2, TTPAL, TRPM7, SLC16A1, STON2, DCTN6, HOMER1, FSD2, GNAQ, RAET1E, GTF2H1, ST8SIA3, PRRC2B, TIMM8A,
ZFP82, ZNF429, GRAP2, ZNF699, SBNO1, LRAT, ACAP2, NIFK, BRSK1, BRI3BP, CRIPT, KCNIP3, NOL4, CHCHD5, MOSMO, GPR155, ESR1, ISCA2, ACTR1A, STRN3, KANK4, KREMEN1, DUSP10, TAPBP, EBF1,
TERF2, UBA6, MBD1, CBS, GALNT13, SLC38A9, ZDHHC21, ELP2, ANKRD44, UBE2V2, DEFB118, TMEM233, NOM1, CPT1A, SLC25A33, HOXD11, RIF1, AAGAB, ARSD, DHTKD1, RSKR, LPP, PLEKHM3, DIS3, ZNF419,
SYAP1, MAP3K2, BIVM, THAP1, SIGLEC9, YIPF4, CCS, RANGAP1, NFRKB, ADD3, SEC14L4, UNC5D, TMEM51, CTNNBL1, SIX1, RTTN, EI24, ANKRD9, ICOSLG, TTF2, NTNG2, PRKX, GLTP, VLDLR, FAM107A,
SLC35B4, CBX6, DYM, CD226, MTMR10, MLLT6, NPTX1, CYP27C1, EMCN, PRKCD, FAM124A, BOD1, AK1, ZNF573, TEAD3, PIWIL1, POFUT4, LSM8, MARCHF3, DAB2, HBS1L, GNAL, ZFP14, FNIP2, TRPS1,
KLF6, EPN2, YARS2, SEC24D, RPP38-DT, SLC35D4, ADAMTS4, TENT4B, UNKL, CALCOCO2, CCR6, IMPA2, ZNF25, CPE, RAB27A, ZNF793, LHX9, PAN2, RBM47, PHF21A, SPTLC2, POFUT1, RSBN1, TIMM8B, CLOCK,
BICC1, C1S, PCDH19, PXMP4, AUTS8, IKZF3, ERGIC1, EXPH5, IL10RB, GTF2H5, GATAD1, TYW5, SLC30A10, KCNJ6

Weak evidence from HITS-CLIP, PMID 27418678 (210):
NEUROD2, WEE1, KIF3B, TRMT2B, NCOA1, AS3MT, EMP2, PAQR8, WDR82, LETMD1, METAP1, MCOLN2, SF3A1, SCIN, TRIM13, PRELID2, PNRC1, MBL2, TRABD2A, RBM26, SNX2, GFPT1, CEP126, MON1B, H6PD,
PIK3C3, APOL6, SOX6, TAOK3, SHISA9, IL40, HAPLN1, FAM241A, LINC01551, ZFHX3, C3orf36, EXOSC6, GALM, PITX1, POU3F1, OSBPL10, ATP8A2, MAP3K13, PIAS2, PIGX, METTL27, CRPPA, TSPAN14, RPS6KA5, DMXL1,
EP300, GLB1L, EPS8, NFKBID, APOBEC3C, SNAP47, TTL, TAGLN, NCF1, TNIP3, OSTM1, PLSCR1, FADS1, TAOK1, EXOC3-AS1, FOXP2, EFNB1, STAR, KCNK6, ARGFX, CNDP1, KDSR, RUNDC3B, SMIM7, SWSAP1,
ZNF502, TTLL12, SACK1D, SMAGP, ZBTB37, CKAP4, ADAM12, PTPN2, VSTM4, TRMT10C, MAGT1, PPM1K, PLA2G12A, CLDN19, NFATC2, TEX22, LYRM4, ZNF500, SH3BP2, BTBD19, TNRC6B, CCP110, DARS1, MRPS23, PRRT3,
TRIM72, DNAH9, DSG3, IREB2, EOMES, PARD3, LAX1, PVR, CHRFAM7A, NTNG1, FIGN, USP28, CCR4, NUP205, RNF14, ABL2, LPIN1, SCAI, NUP62, ZNF384, SEMA3E, TKFC, HEG1, POLR2D, ERVMER34-1,
ASB8, CDC42EP3, ZNF708, TIMM50, PTPN14, MAP2K2, MMAB, GINM1, NKAIN1, MYO10, SLC2A11, KNSTRN, FST, OSTF1, TNFSF13B, LACTB, C6orf132, TRIM38, TIAM2, LONP2, CEP43, LUC7L, AP1S1, TTC39B, GMEB1,
MIMS2, FEM1A, RPS6KA6, SRCAP, TECPR1, SLC44A1, CEP41, SP110, ACOT2, PHIP, MLXIP, SLC4A1, BRD3, ABHD5, VCAN, RNF125, ANKS4B, YAE1, H2AC12, GLCCI1, LRTM1, ARID3A, HOOK3, EPB42, JAKMIP2,
CISD1, TTC28, DCP1A, UGT2B11, MTA3, RNF149, OMD, SEPTIN14, PCM1, POU2F2, C2orf15, MIXL1, GRM3, AKR7A2, AKAP5, WFDC6, THRB, H4C3, KCTD16, RAB9A, POLL, LMAN2L, PTCD3, TMEM245, DSEL,
TMEM151A, VAPA, RND2, COA7, HSD17B12, LSM10, COX6B1, MCM4, YY1, PNPLA3

Weak evidence from HITS-CLIP, PMID 28735896 (3):
- RGS16 (regulator of G protein signaling 16)
- PCK1 (phosphoenolpyruvate carboxykinase 1)
- CFAP20 (cilia and flagella associated protein 20)

Weak evidence from In situ hybridization, Microarray, qRT-PCR, PMID 19487295 (1):
GALNT1

Weak evidence from PAR-CLIP, HITS-CLIP, PMID 21572407 (1):
ACSL4

Weak evidence from PAR-CLIP, PMID 20371350 (29):
CDV3, HNRNPA1L2, CNTLN, PDE3A, CDC50A, AKAP10, PBOV1, HNRNPA1, LINC02902, LIMS1, BCL7A, POGK, KLHL15, UFM1, SESN3, PTMA, ZNF655, LINS1, CKAP2L, ZNF277, DCAF10, ARL6IP1, RNF103-CHMP3, TRAF3, CHMP3,
GDNF, ZNF215, TTC19, ZYG11B

Weak evidence from PAR-CLIP, PMID 21572407 (10):
- COLEC10 (collectin subfamily member 10)
- HMGXB4 (HMG-box containing 4)
- KIAA0408 (KIAA0408)
- RAB10 (RAB10, member RAS oncogene family)
- RABAC1 (Rab acceptor 1)
- SLAIN2 (SLAIN family member 2)
- SLBP (stem-loop histone mRNA binding protein)
- SLC35E2B (solute carrier family 35 member E2B)
- ZBTB8A (zinc finger and BTB domain containing 8A)
- ZNF410 (zinc finger protein 410)

Weak evidence from PAR-CLIP, PMID 22012620 (16):
RORA, ZBTB5, CRIPTO3, METTL8, LZIC, OARD1, PAX7, EPB41L1, USP9Y, YES1, RAB13, SPRY4, CRIM1, CCDC169, KCTD10, PGPEP1

Weak evidence from PAR-CLIP, PMID 22100165 (8):
LAPTM5, METRN, ZRANB2, TP53INP1, DPY19L1, GM2A, SOX12, LMBRD2

Weak evidence from PAR-CLIP, PMID 22291592 (3):
DTX3L, LINC03040, PLEKHO1

Weak evidence from PAR-CLIP, PMID 23446348 (22):
ANP32B, CACNG1, CALM1, DDX3X, EIF1AX, KIAA1549, LRRC55, NDUFV3, NFATC2IP, NUDT3, OCIAD2, OTUD6A, PSMB9, RNF11, RPS23, SATB1, SPCS1, ZNF154, ZNF226, ZNF519, ZNF703, ZNRF2

Weak evidence from PAR-CLIP, PMID 23592263 (3):
- ANKEF1 (ankyrin repeat and EF-hand domain containing 1)
- SEMA6A (semaphorin 6A)
- SUMO2 (small ubiquitin like modifier 2)

Weak evidence from PAR-CLIP, PMID 24398324 (5):
DENND4C, SVOP, FRK, PARP15, ZC3H11A

Weak evidence from PAR-CLIP, PMID 26701625 (7):
CIAO1 CMTM4 EPC1 MYO18A CHDH ATRX MRPL4

Weak evidence from PAR-CLIP, PMID 27292025 (9):
- FBXL18 (F-box and leucine rich repeat protein 18)
- CAPRIN1 (cell cycle associated protein 1)
- IBA57 (iron-sulfur cluster assembly factor IBA57)
- NFIB (nuclear factor I B)
- ZDHHC15 (zDHHC palmitoyltransferase 15)
- KCNJ3 (potassium inwardly rectifying channel subfamily J member 3)
- FAM184B (family with sequence similarity 184 member B)
- ANGEL2 (angel homolog 2)
- P2RY10 (P2Y receptor family member 10)

microRNA: hsa-miR-129-5p
